One subsystem of OptFlux repository model iBP722, a genome-scale metabolic model of an organism that the file does not name: 18 reactions and 19 genes.
The model file names no subsystems; reactions are grouped by the subsystem or pathway that their identifiers have in BiGG, VMH, KEGG or MetaCyc, so a group may be only a fragment of its pathway.

reaction | equation | compartment | EC | gene rule | PMID
phosphoenolpyruvate:D-arabinose-5-phosphate C-(1-carboxyvinyl)transferase (phosphate-hydrolysing, 2-carboxy-2-oxoethyl-forming) | Phosphoenolpyruvate + H2O + D-Arabinose 5-phosphate => 3-Deoxy-D-manno-octulosonate 8-phosphate + Orthophosphate | cytosol | 2.5.1.55 | Asuc_1433 | -
3-Deoxy-D-manno-octulosonate-8-phosphate 8-phosphohydrolase | 3-Deoxy-D-manno-octulosonate 8-phosphate + H2O => 3-Deoxy-D-manno-octulosonate + Orthophosphate | cytosol | 3.1.3.45 | Asuc_1672 | -
CTP:3-deoxy-D-manno-octulosonate cytidylyltransferase | 3-Deoxy-D-manno-octulosonate + CTP <=> CMP-3-deoxy-D-manno-octulosonate + Diphosphate | cytosol | 2.7.7.38 | Asuc_1726 | -
CMP-3-deoxy-D-manno-oct-2-ulosonate:lipid IVA 3-deoxy-D-manno-oct-2-ulosonate transferase | 2,3,2'3'-Tetrakis(3-hydroxytetradecanoyl)-D-glucosaminyl-1,6-beta-D-glucosamine 1,4'-bisphosphate + CMP-3-deoxy-D-manno-octulosonate => 3-Deoxy-D-manno-octulosonyl-lipid IV(A) + CMP | cytosol | 2.4.99.12 | Asuc_0676 | -
CMP-3-deoxy-D-manno-oct-2-ulosonate:(KDO)-lipid IVA 3-deoxy-D-manno-oct-2-ulosonate transferase | CMP-3-deoxy-D-manno-octulosonate + 3-Deoxy-D-manno-octulosonyl-lipid IV(A) => Di[3-deoxy-D-manno-octulosonyl]-lipid IV(A) + CMP | cytosol | 2.4.99.13 | Asuc_0676 | -
Lauroyl-KDO2-lipid IV(A) + Acyl-carrier protein <=> Dodecanoyl-[acyl-carrier protein] + Di[3-deoxy-D-manno-octulosonyl]-lipid IV(A) | Acyl-carrier protein + Lauroyl-KDO2-lipid IV(A) <=> Dodecanoyl-[acyl-carrier protein] + Di[3-deoxy-D-manno-octulosonyl]-lipid IV(A) | cytosol | 2.3.1.- | Asuc_0969 or Asuc_1342 | -
D-glycero-beta-D-manno-heptose-7-phosphate aldose-ketose-isomerase | Sedoheptulose 7-phosphate => D-glycero-beta-D-manno-Heptose 7-phosphate | cytosol | 5.3.1.28, 5.-.-.- | Asuc_1461 or Asuc_0532 | -
ATP:D-glycero-beta-D-manno-heptose 7-phosphate 1-phosphotransferase | D-glycero-beta-D-manno-Heptose 7-phosphate + ATP => ADP + D-glycero-beta-D-manno-Heptose 1,7-bisphosphate | cytosol | 2.7.1.167 | Asuc_1343 | -
D-glycero-beta-D-manno-heptose 1,7-bisphosphate 7-phosphohydrolase | H2O + D-glycero-beta-D-manno-Heptose 1,7-bisphosphate => Orthophosphate + D-glycero-beta-D-manno-Heptose 1-phosphate | cytosol | 3.1.3.82 | Asuc_0031 | -
ATP:D-glycero-beta-D-manno-heptose 1-phosphate adenylyltransferase | D-glycero-beta-D-manno-Heptose 1-phosphate + ATP => Diphosphate + ADP-D-glycero-beta-D-manno-heptose | cytosol | 2.7.7.70 | Asuc_1343 | -
ADP-D-glycero-D-manno-heptose 6-epimerase | ADP-D-glycero-beta-D-manno-heptose => ADP-L-glycero-beta-D-manno-heptose | cytosol | 5.1.3.20 | Asuc_0401 | -
UDP-2,3-bis[(3R)-3-hydroxymyristoyl]-alpha-D-glucosamine 2,3-bis[(3R)-3-hydroxymyristoyl]-beta-D-glucosaminyl 1-phosphate phosphohydrolase | H2O + UDP-2,3-bis(3-hydroxytetradecanoyl)glucosamine => Lipid X + UMP | cytosol | 3.6.1.54 | Asuc_2070 | -
UDP-2,3-bis(3-hydroxytetradecanoyl)glucosamine:2,3-bis-(3-hydroxytetradecanoyl)-alpha-D-glucosaminyl-1-phosphate 2,3-bis(3-hydroxytetradecanoyl)-glucosaminyltransferase | Lipid X + UDP-2,3-bis(3-hydroxytetradecanoyl)glucosamine => Lipid A disaccharide + UDP | cytosol | 2.4.1.182 | Asuc_1893 | -
ATP:2,3,2',3'-tetrakis(3-hydroxytetradecanoyl)-D-glucosaminyl-beta-D-1,6-glucosaminyl-alpha-phosphate 4-O'-phosphotransferase | Lipid A disaccharide + ATP => 2,3,2'3'-Tetrakis(3-hydroxytetradecanoyl)-D-glucosaminyl-1,6-beta-D-glucosamine 1,4'-bisphosphate + ADP | cytosol | 2.7.1.130 | Asuc_1727 | -
(R)-3-Hydroxytetradecanoly-[acyl-carrier-protein]:UDP-N-acetyl-glucosamine 3-O-(3-hydroxytetradecanoyl)transferase | UDP-N-acetyl-alpha-D-glucosamine + (3R)-3-Hydroxytetradecanoyl-[acyl-carrier protein] => Acyl-carrier protein + UDP-3-O-(3-hydroxytetradecanoyl)-N-acetylglucosamine | cytosol | 2.3.1.129 | Asuc_1894 | -
(3R)-3-hydroxymyristoyl-[acyl-carrier protein]:UDP-3-O-[(3R)-3-hydroxymyristoyl]-alpha-D-glucosamine N-acetyltransferase | Acyl-carrier protein + UDP-2,3-bis(3-hydroxytetradecanoyl)glucosamine <=> UDP-3-O-(3-hydroxytetradecanoyl)-D-glucosamine + (3R)-3-Hydroxytetradecanoyl-[acyl-carrier protein] | cytosol | 2.3.1.- | Asuc_1962 | -
Di[3-deoxy-D-manno-octulosonyl]-lipid A + Acyl-carrier protein <=> Tetradecanoyl-[acp] + Lauroyl-KDO2-lipid IV(A) | Acyl-carrier protein + Di[3-deoxy-D-manno-octulosonyl]-lipid A <=> Lauroyl-KDO2-lipid IV(A) + Tetradecanoyl-[acp] | cytosol | 2.3.1.- | Asuc_0969 or Asuc_1342 | -
UDP-3-O-[(3R)-3-hydroxymyristoyl]-N-acetylglucosamine amidohydrolase | UDP-3-O-(3-hydroxytetradecanoyl)-N-acetylglucosamine + H2O => UDP-3-O-(3-hydroxytetradecanoyl)-D-glucosamine + Acetate | cytosol | 3.5.1.- | (Asuc_1443 or Asuc_1895) or Asuc_1926 | -

Subsystem: Lipopolysaccharide Biosynthesis / Recycling